Agonism, Estrogen receptor leads to Decreased, Progesterone from corpus luteum
Key event relationship 3525, AOP-Wiki
Upstream event: Agonism, Estrogen receptor
Downstream event: Decreased, Progesterone from corpus luteum

Part of:
- Increased dopaminergic activity leading to endometrial adenocarcinomas (in Wistar rat) (AOP 112)